RHEA:46432: (25R)-4beta,26-dihydroxycholesterol + 2 reduced [adrenodoxin] + O2 + 2 H(+) = (25R)-3beta,4beta-dihydroxycholest-5-en-26-al + 2 oxidized [adrenodoxin] + 2 H2O

Left side:
- (25R)-4beta,26-dihydroxycholesterol [(25R)-4β,26-dihydroxycholesterol]: CHEBI:86113; formula C27H46O3, charge 0; SMILES C[C@@H](CO)CCC[C@@H](C)[C@H]1CC[C@H]2[C@@H]3CC=C4[C@@H](O)[C@@H](O)CC[C@]4(C)[C@H]3CC[C@]12C
- O2 [dioxygen]: CHEBI:15379; formula O2, charge 0; SMILES O=O
- 2 x reduced [adrenodoxin]: GENERIC:9998; reactive part [2Fe-2S](1+) (CHEBI:33738)
- 2 x H(+) [hydron]: CHEBI:15378; formula H, charge 1; SMILES [H+]
Right side:
- (25R)-3beta,4beta-dihydroxycholest-5-en-26-al [(25R)-3β,4β-dihydroxycholest-5-en-26-al]: CHEBI:86115; formula C27H44O3, charge 0; SMILES C[C@H](CCC[C@@H](C)C=O)[C@H]1CC[C@H]2[C@@H]3CC=C4[C@@H](O)[C@@H](O)CC[C@]4(C)[C@H]3CC[C@]12C
- 2 x oxidized [adrenodoxin]: GENERIC:9999; reactive part [2Fe-2S](2+) (CHEBI:33737)
- 2 x H2O [water]: CHEBI:15377; formula H2O, charge 0; SMILES O
Reaction SMILES (left to right): [H][C@@]12C/C=C3/[C@@H](O)[C@@H](O)CC[C@]3(C)[C@@]1([H])CC[C@@]1(C)[C@@]2([H])CC[C@]1([H])[C@H](C)CCC[C@@H](C)CO.S1[Fe]S[Fe+]1.S1[Fe]S[Fe+]1.O=O.[H+].[H+]>>[H]C(=O)[C@H](C)CCC[C@@H](C)[C@@]1([H])CC[C@@]2([H])[C@]3([H])C/C=C4/[C@@H](O)[C@@H](O)CC[C@]4(C)[C@@]3([H])CC[C@@]21C.S1[Fe+]S[Fe+]1.S1[Fe+]S[Fe+]1.[H]O[H].[H]O[H]
Status: approved, chemically balanced.

Enzymes curated in Swiss-Prot (4 proteins, 4 organisms):
- Homo sapiens (Human): CYP27A1, Sterol 26-hydroxylase, mitochondrial (Q02318; physiological direction left-to-right; experimental; PMID:12077124)
- Mus musculus (Mouse): Cyp27a1, Sterol 26-hydroxylase, mitochondrial (Q9DBG1; physiological direction left-to-right; by similarity)
- Oryctolagus cuniculus (Rabbit): CYP27A1, Sterol 26-hydroxylase, mitochondrial (P17177; physiological direction left-to-right; by similarity)
- Rattus norvegicus (Rat): Cyp27a1, Sterol 26-hydroxylase, mitochondrial (P17178; physiological direction left-to-right; by similarity)

Literature: PMID:12077124
